# Piperacillin Action Pathway (SMP0125916, PW127488)

Organism: Streptococcus pneumoniae (strain ATCC BAA-255 / R6)
Category: Metabolite Pathway / Drug Action

## Description
Piperacillin is a penicillin beta-lactam antibiotic used in the treatment of bacterial infections caused by susceptible, usually gram-positive, organisms. It is combined with tazobactam to treat piperacillin-resistant, piperacillin/tazobactam susceptible, β-lactamase generating strains of several bacteria. By binding to specific penicillin-binding proteins (PBPs) located inside the bacterial cell wall, Piperacillin inhibits the third and last stage of bacterial cell wall synthesis. Cell lysis is then mediated by bacterial cell wall autolytic enzymes such as autolysins; it is possible that Piperacillin interferes with an autolysin inhibitor.

## Genes in the diagram
penA

## Compounds and other labels in the diagram
D-Alanine; D-Aspartic acid; Penicillin; Peptide; Piperacillin; Protein